Electron transport chain (Incomplete pathway)

Organism: Cryptosporidium hominis TU502
Source: Library of Apicomplexan Metabolic Pathways (LAMP)

Enzymes:
- Glycerol-3-phosphate dehydrogenase; EC Number: 1.1.1.8; Gene id: Chro.20028
- Alternative oxidase (ubiquinol oxidase); EC Number: 1.10.3.11; Gene id: Chro.30354
- Malalte:quinone oxidoreductase; EC Number: 1.1.5.4; Gene id: Chro.80050
- NAD(P)H dehydrogenase; EC Number: 1.6.5.3; Gene id: Chro.70218
- ATP synthase beta chain; EC Number: 3.6.3.14; Gene id: Chro.20148 (non functional)
- ATP synthase alpha chain; EC Number: 3.6.3.14; Gene id: Chro.60082 (non functional)

A continuous supply of energy in the form of ATP is essential to the maintenance of life. In most eukaryotes, it is achieved by oxygen-dependent energy production and mitochondrial electron transport chain plays central role in ATP production. In higher eukaryotes, electron transport chain comprises four integral membrane protein complexes namely, NADH:ubiquinone oxidoreductase (complex I), succinate:ubiquinone oxidoreductase (complex II), ubiquinol:cytochrome c oxidoreductase/ cytochrome bc1 complex (complex III) and cytochrome oxidase (complex IV). The electrons are transferred from NADH and succinate to oxygen through these series of enzymatic complexes of the inner mitochondrial membrane and oxygen is reduced to water. This releases energy and generates a proton gradient across mitochondrial membrane by pumping protons into intermembrane space. The energy of oxidation of hydrogen is used to phosphorylate ADP into ATP. This ATP generation is catalysed by ATP synthase complex (complex V).
The conventional NADH:ubiquinone oxidoreductase multiprotein complex is absent in the genomes of Plasmodium falciparum and Toxoplasma gondii and Cryptosporidium species. However, an alternative single gene NAD(P)H dehydrogenase enzyme homologous to the peripheral membrane NADH dehydrogenase in yeast, plants and fungi was identified in P. falciparum genome. These alternative NADH dehydrogenases of mitochondrial membrane are insensitive to rotenone, an inhibitor of complex I [1]. The presence of oxidation of exogenous NADH and its insensitivity to rotenone has been experimentally shown in P. falciparum and Plasmodium yoelii yoelii. This confirms the presence of alternative NADH dehydrogenase in these species [2, 3, 4]. The analysis of Cryptosporidium genomes has showed that they also possess NAD(P)H dehydrogenase which are orthologous to the Plasmodium alternative NAD(P)H dehydrogenase.
The analysis of the genomes of Cryptosporidium parvum and Cryptosporidium hominis showed the absence of succinate dehydrogenase complex II as opposed to Cryptosporidium muris where this complex is present. The complex III and complex IV are absent in the genomes of all three Cryptosporidium species. The absence of any beneficial effect with atovaquone treatment for mice infected with C. parvum suggested the absence of classical electron transport chain [5]. However, another study showed that inhibition of intracellular growth was observed with 20 out of 30 naphthoquinones tested [6]. These Cryptosporidium species possess a single gene alternative ubiquinol oxidase (AOX). The cloning and expression of C. parvum AOX gene and the inhibition of growth with inhibitors SHAM and 8-hydroxyquinoline has confirmed the presence of alternative oxidase function in Cryptosporidium species [7]. The ATP synthase complex is absent in C. parvum and C. hominis except two subunits (F1-alpha and beta subunits. The genes for these subunits are shorter than those of C. muris and are non-functional. The absence of TCA cycle and complete electron transport chain shows that these species are completely dependent on glycolysis for energy generation.
